Causal activity model. Organism: Danio rerio.

1. activity of dcbld2 [mutant phenotype: PMID 24177422]
   is causally upstream of or within angiogenesis [mutant phenotype: PMID 24177422]

Gene products: dcbld2

Model: angiogenesis enabled by dcbld2 (D. rerio)